MNXR169198: reaction in the MetaNetX namespace

Reaction: GDP (MNXM1103285) + a neolactoside VI(3)-alpha-NeuAc,V(3)-alphaFuc-nLc6Cer (MNXM163287) + H(+) (MNXM1) = GDP-beta-L-fucose (MNXM1364176) + a neolactoside VI(3)-alpha-NeuNAc-nLc6Cer (MNXM162655)
Mass and charge balanced.
Compounds:
- GDP (MNXM1103285; chebi:58189), C10H12N5O11P2, charge -3, SMILES NC1=NC2=C(N=CN2[C@@H]2O[C@H](COP(=O)([O-])OP(=O)([O-])[O-])[C@@H](O)[C@H]2O)C(=O)N1
- a neolactoside VI(3)-alpha-NeuAc,V(3)-alphaFuc-nLc6Cer (MNXM163287; chebi:90336), C61H99N4O45*2, charge -1, SMILES [*]C(=O)N[C@@H](CO[C@@H]1O[C@H](CO)[C@@H](O[C@@H]2O[C@H](CO)[C@H](O)[C@H](O[C@@H]3O[C@H](CO)[C@@H](O[C@@H]4O[C@H](CO)[C@H](O)[C@H](O[C@@H]5O[C@H](CO)[C@@H](O[C@@H]6O[C@H](CO)[C@H](O)[C@H](O[C@]7(C(=O)[O-])C[C@H](O)[C@@H](NC(C)=O)[C@H]([C@H](O)[C@H](O)CO)O7)[C@H]6O)[C@H](O[C@@H]6O[C@@H](C)[C@@H](O)[C@@H](O)[C@@H]6O)[C@H]5NC(C)=O)[C@H]4O)[C@H](O)[C@H]3NC(C)=O)[C@H]2O)[C@H](O)[C@H]1O)[C@@H]([*])O
- H(+) (MNXM1; mnx:PROTON), H, charge 1, SMILES [H+]
- GDP-beta-L-fucose (MNXM1364176; chebi:57273), C16H23N5O15P2, charge -2, SMILES C[C@@H]1O[C@H](OP(=O)([O-])OP(=O)([O-])OC[C@H]2O[C@@H](N3C=NC4=C3N=C(N)NC4=O)[C@H](O)[C@@H]2O)[C@@H](O)[C@H](O)[C@@H]1O
- a neolactoside VI(3)-alpha-NeuNAc-nLc6Cer (MNXM162655; chebi:90339), C55H89N4O41*2, charge -1, SMILES [*]C(=O)N[C@@H](CO[C@@H]1O[C@H](CO)[C@@H](O[C@@H]2O[C@H](CO)[C@H](O)[C@H](O[C@@H]3O[C@H](CO)[C@@H](O[C@@H]4O[C@H](CO)[C@H](O)[C@H](O[C@@H]5O[C@H](CO)[C@@H](O[C@@H]6O[C@H](CO)[C@H](O)[C@H](O[C@]7(C(=O)[O-])C[C@H](O)[C@@H](NC(C)=O)[C@H]([C@H](O)[C@H](O)CO)O7)[C@H]6O)[C@H](O)[C@H]5NC(C)=O)[C@H]4O)[C@H](O)[C@H]3NC(C)=O)[C@H]2O)[C@H](O)[C@H]1O)[C@@H]([*])O

The same reaction in each source database:
- Rhea 48356: a neolactoside VI(3)-alpha-NeuNAc-nLc6Cer + GDP-beta-L-fucose = a neolactoside VI(3)-alpha-NeuAc,V(3)-alphaFuc-nLc6Cer + GDP + H(+)
